Pathway figure: Differential regulation of methanogenesis genes
Paper: A systems level predictive model for global gene regulation of methanogenesis in a hydrogenotrophic methanogen. Sung Ho Yoon, et al. Genome Res. 2013 Nov;23(11):1839-1851. PMC3814884, F2

Caption: Differential regulation of methanogenesis genes. Methanogenesis pathway of M. maripaludis together with corresponding bicluster membership information is shown. Methanogenesis from CO2 occurs in four reduction steps, two C-1 transfer steps, and one dehydration step. Note that the Fd that donates electrons to Fmd/Fwd can be reduced in two ways—by electron bifurcation from Hdr or by the Eha hydrogenase. Dotted arrows indicate coupling of metabolic steps with membrane ion gradients. Biosynthetic CO2 fixation to acetylCoA and pyruyvate is also shown. Colors in enzyme designations denote bicluster membership as indicated in the color key in the lower left corner (see for their member genes). The main methanogenesis pathway genes are included in four biclusters, bc_0114 (red), bc_0009 (pink), bc_0019 (green), and bc_0035 (purple). The other two biclusters, bc_0133 (brown) and bc_0010 (blue), include genes involved in reactions that are related to methanogenesis such as electron bifurcation and carbon fixation (see text for details). Transcriptional changes of member genes of each of the biclusters are shown in Supplemental Figure S2. Genes encoding enzymes: (Cdh) carbon monoxide dehydrogenase/acetylCoA synthase; (Eha) energy-conserving hydrogenase A; (Ehb) energy-conserving hydrogenase B; (Fdh) formate dehydrogenase; (Fmd/Fwd) formyl-methanofuran dehydrogenase; (Fru/c) F420-reducing hydrogenase; (Ftr) formyl-methanofuran-H4-methanopterin formyltransferase; (Hdr) heterodisulfide reductase; (Hmd) H2-dependent methylene-H4-methanopterin dehydrogenase; (Mch) methenyl-H4-methanopterin cyclohydrolase; (Mcr) methyl-coenzyme M reductase; (Mer) methylene-H4-methanopterin reductase; (Mtd) F420-dependent methylene-H4-methanopterin dehydrogenase; (Mtr) methyl-H4-methanopterin-coenzyme M methyltransferase; (Por) pyruvate oxidoreductase; (Vhu/c) F420-nonreducing (Hdr-associated) hydrogenase. Metabolites: (Fd) ferredoxin; (MFR) methanofuran; (H4MPT) tetrahydromethanopterin; (CoM) coenzyme M.
